LINC02012 (Homo sapiens): relations recorded in Comparative Toxicogenomics Database

LINC02012 is affected by Lactic Acid [PMID 30851411].